Regulon: ModE regulon
Organism: Salmonella typhimurium LT2
Source: RegPrecise 3
Regulator type: Transcription factor
Regulation mode: repressor (activator)
Size: 29 genes in 6 operons
Method: comparative genomics reconstruction; positions are relative to the first gene's start codon
Biological process: Molybdopterin biosynthesis; Molybdenum homeostasis
Effector: Molybdate
Regulator family: ModE
Regulator locus tag: STM0779
Regulog: ModE - Enterobacteriales

Regulated operons:
- moaA-moaB-moaC-moaD-moaE. Site: CGCTATGTATATGTTTATATAGCG at -200 (score 6.6). Genes: moaA (STM0802): Molybdenum cofactor biosynthesis protein MoaA; moaB (STM0803): Molybdenum cofactor biosynthesis protein MoaB; moaC (STM0804): Molybdenum cofactor biosynthesis protein MoaC; moaD (STM0805): Molybdenum cofactor biosynthesis protein MoaD; moaE (STM0806): Molybdenum cofactor biosynthesis protein MoaE.
- yghW. Site: CGCTATATAATTTATTATATAGCG at -38 (score 6.9). Genes: yghW (STM3151): hypothetical protein.
- dmsA-dmsB-dmsC. Sites: CGATATATATCAGACTTTATAGCG at -95 (score 5.9); CGCTATATAAAATTCTATACATCG at -64 (score 6.3). Genes: dmsA (STM0964): Anaerobic dimethyl sulfoxide reductase chain A (EC 1.8.99.-); dmsB (STM0965): Anaerobic dimethyl sulfoxide reductase chain B (EC 1.8.99.-); dmsC (STM0966): Anaerobic dimethyl sulfoxide reductase chain C (EC 1.8.99.-).
- ECA3096-ECA3093. Site: CGTTATATAATTATTTATATATCG at -41 (score 6.6). Genes: ECA3096 (STM3142): putative ABC-transporter periplasmic-binding component; ECA3093 (STM3141): putative ABC-transporter, molybdenum-binding periplasmic protein.
- modA-modB-modC. Site: CGTTATATTATCGTTTACATAACG at -44 (score 6.6). Genes: modA (STM0781): Molybdenum ABC transporter, periplasmic molybdenum-binding protein ModA (TC 3.A.1.8.1); modB (STM0782): Molybdenum transport system permease protein ModB (TC 3.A.1.8.1); modC (STM0783): Molybdenum transport ATP-binding protein ModC (TC 3.A.1.8.1).
- napF-napD-napA-napG-napH-napB-napC-ccmA-ccmB-ccmC-ccmD-ccmE-ccmF-ccmG-ccmH. Site: CGTTATATAAATATCTATATAACT at -225 (score 6.3). Genes: napF (STM2261): ferredoxin-type protein, predicted role in electron transfer to periplasmic nitrate reductase (NapA); napD (STM2260): NapD family protein; napA (STM2259): nitrate reductase, periplasmic, large subunit; napG (STM2258): quinol dehydrogenase periplasmic component; napH (STM2257): quinol dehydrogenase membrane component; napB (STM2256): cytochrome c-type protein; napC (STM2255): nitrate reductase, cytochrome c-type, periplasmic; ccmA (STM2254): ABC superfamily (atp_bind), heme exporter protein, cytochrome c-type biogenesis protein; ccmB (STM2253): heme exporter protein B (cytochrome C-type biogenesis protein); ccmC (STM2252): heme exporter protein C; ccmD (STM2251): heme exporter protein D (cytochrome C-type biogenesis protein); ccmE (STM2250): cytochrome C-type biogenesis protein; ccmF (STM2249): heme lyase, CcmF subunit; ccmG (STM2248): periplasmic thioredoxin of cytochrome c-type biogenesis; ccmH (STM2247): cytochrome C biogenesis protein.
